Activation, EGFR leads to Increase, goblet cell number
Key event relationship 2857, AOP-Wiki
Upstream event: Activation, EGFR
Downstream event: Increase, goblet cell number

Taxa (evidence): Homo sapiens (high), Mus musculus (high), Rattus norvegicus (high)
Sex: Unspecific

Part of:
- EGFR Activation Leading to Decreased Lung Function (AOP 148)

Description:
Mucus hypersecretion in the airway epithelium is a key characteristic of many lung diseases, including chronic obstructive pulmonary disease (COPD), asthma and cystic fibrosis (Yoshida & Tuder, 2007). Epidermal growth factor receptor (EGFR)-mediated signaling has been identified as the key pathway that leads to increased mucus production in the airways (Burgel & Nadel, 2004). The KER is restricted to EGFR activation that results in the increase in the number of goblet cells based on evidence of goblet cell metaplasia, hyperplasia, or increased proliferation/differentiation of goblet cells. In metaplasia, the increase in goblet cells occurs at the expense of other cell types, such as ciliated cells (Curran & Cohn, 2010). EGFR-mediated metaplasia or hyperplasia has been demonstrated in response to allergens (Song et al, 2016; Takeyama et al, 1999), viruses (Tyner et al, 2006), reactive oxygen species (ROS) (Casalino-Matsuda et al, 2006), and cigarette smoke (Takeyama et al, 2001a) in the respiratory epithelium. The EGFR mediated proliferation of the goblet cells has been demonstrated in the mucus and tear producing conjunctiva of the rat and human eye (Gu et al, 2016; Li et al, 2013; Shatos et al, 2008). Finally, EGFR has been shown to also augment goblet cell maturation in colon organ cultures (Duh et al, 2000) and favor goblet cell differentiation from human airway basal cells (Parker et al, 2015).

Evidence collection:
The relevant papers supporting the KER were identified using keywords: “EGFR” AND “goblet”. Only the studies showing increased number of goblet cells (i.e., not only mucin production), either in the form of metaplasia, hyperplasia, increased proliferation, or differentiation of goblet cells, by the stressor were chosen. The studies that did not demonstrate involvement of EGFR in the increase of the number of goblet cells, either by stimulation with EGFR ligands or by blocking EGFR signaling (e.g., chemicals, antibodies) were omitted as weak evidence.

Biological plausibility:
The involvement of EGFR in regulating the number of goblet cells has been demonstrated in both in vitro and in vivo studies. The treatment of human bronchial epithelial cells differentiated and cultured in air-liquid interphase with EGFR ligands (e.g., amphiregulin or HB-EGF) significantly increased the number of goblet cells (Hirota et al., 2012; Jia et al., 2021). Moreover, ALI cultures of bronchial epithelia from asthmatic children differentiated without EGF had less goblet cells than those differentiated in the presence of EGF (Parker et al., 2015). EGFR ligands also stimulated proliferation of cultured rat and human conjunctival goblet cells (Gu et al., 2008; Li et al., 2013; Shatos et al., 2008). EGFR augments goblet cell maturation and increases colonic goblet cell index during the colonic organ culture (Duh et al., 2000). EGFR also mediates the increase in goblet cells number by a variety of stressors. Xanthine oxidase increased the number of Muc5Ac positive cells in bronchial epithelial ALI cultures, and this increase was blocked by anti-EGFR antibodies (Casalino-Matsuda et al., 2006). Moreover, EGFR mediated the increase in goblet cells in the mice airways challenged with allergens (Jia et al., 2021; Le Cras et al., 2011; Song et al., 2016), and viruses (Tyner et al., 2006). Finally, challenging the rat airway with allergens (Takeyama et al., 1999), bacterial endotoxin (Takezawa et al., 2016), agarose plug (Lee et al., 2000), or cigarette smoke (Takeyama et al., 2001b) increased goblet cell numbers in a EGFR dependent manner.

Empirical evidence:
The studies that provide strong empirical evidence for the KER are listed below:
In vitro systems
-
Treatment of bronchial epithelial cells grown in ALI with xanthine plus xanthine oxidase increased EGFR activation (measured by pEGFR/EGFR ratios) and the number of Muc5Ac positive cells. The increase in goblet cell numbers was prevented by anti-EGFR monoclonal antibodies (Casalino-Matsuda et al., 2006).
-
Treatment of human primary bronchial epithelial cells with amphiregulin or HB-EGF significantly induced goblet cell differentiation demonstrated by CLCA1 (marker of goblet cells) expression in NHBE cells cultured in ALI (Hirota et al., 2012).
-
Differentiated human bronchial epithelial ALI cultures treated basolaterally with human bronchial epithelial growth factor (HBEGF) resulted in a remarkable increase in the number of cells expressing MUC5AC (Jia et al., 2021).
-
EGFR inhibitor AG1478 treatment of bronchial epithelial cell ALI cultures from asthmatic children showed significant reductions in goblet cell numbers. In addition, the cultures differentiated in EGF-negative conditions had reduced goblet cell numbers compared with the cultures differentiated in the presence of EGF (Parker et al., 2015).
-
The treatment of rat and human conjunctival goblet cells with EGF significantly increased proliferation via PI3K/AKT pathway (Li et al., 2013).
-
Treatment of rat conjunctival goblet cells with EGF significantly increased phosphorylation of EGFR and increased proliferation. Pre-treatment of goblet cells stimulated with EGF with AG1478 significantly inhibited the EGF-induced proliferation (Shatos et al., 2008).
-
Treatment of rat conjunctival goblet cells with EGF, TGF-α, or HB-EGF stimulated the phosphorylation of EGFR and resulted in increased proliferation, demonstrated with the WST-1 assay and the increase of Ki-67 positive cells (Gu et al., 2008).
-
In colon culture, EGF treatment increased the goblet cell index (number of goblet cells/total colonic epithelial cells) compared with untreated cultures (Duh et al., 2000).
In vivo systems
-
The irreversible EGFR inhibitor, EKB-569, blocked goblet cell metaplasia in the Sendai virus-infected mouse model (Tyner et al., 2006).
-
Induction of airway inflammation with house dust mite resulted in goblet cell metaplasia as evidenced by extensive AB staining and increase in Clca3-positive cells in mouse airways. Concomitant treatment with EGFR inhibitor, erlotinib, reduced the number of Clca3- (Le Cras et al., 2011) Muc5AC- positive cells (Jia et al., 2021) in the mouse lung.
-
Chronic treatment with EGFR inhibitor, gefitinib, decreased goblet cell hyperplasia in the airways of ovalbumin-challenged mice (Song et al., 2016).
-
Agarose plug instillation in the rat bronchial epithelium decreased the basal, ciliated and secretory cells, and increased the number of pregoblet and goblet cells. Intraperitoneal injection of the EGFR inhibitor, BIBX1522, reduced epithelium stained with Alcian blue-PAS in the agarose plug-induced rat airway (Lee et al., 2000).
-
Intranasal instillation of LPS induced increase in the number of goblet cells (AB/PAS staining) in the rat nasal epithelium, and the AB/PAS staining was reduced by injection of EGFR inhibitor, AG1478 (Takezawa et al., 2016).
-
Ovalbumin sensitization increased the numbers of goblet and pre-goblet cells in the rat airway epithelium, and EGFR inhibitor, BIBX1522, prevented the observed goblet cell increase (Takeyama et al., 1999).
-
Cigarette smoke exposure increased the number of goblet cells (AB-PAS staining) in the rat airway epithelum and this increase was blocked by concomitant treatment with EGFR tyrosine kinase inhibitor, BIBX1522 (Takeyama et al., 2001b).

Quantitative understanding:
Below we list some quantitative aspects of the response relationship.

Response-response relationship:
-
Rats who underwent small bowel resection had significantly more goblet cells (number of cells/mm villus/crypt in the ileum compared with sham operated animals. The rats that were treated with an EGFR inhibitor, ZD1839 50 mg/kg per day) starting at the day of surgery did not show the increase in goblet cells following small bowel resection (Jarboe et al, 2005).
-
The removal of EGF (human recombinant, 0.5 ng/ml) from the culture medium of human bronchial epithelial cells during differentiation in ALI reduced the number of goblet cells to 6.7 ± 0.8% from 15.5 ± 1.5 in cultures differentiated in the presence of EGF (Atherton et al, 2003).
-
A 30-min treatment of primary human bronchial epithelial cells at the air-liquid interface with 0.6 mM xanthine and 0.5 units xanthine oxidase resulted in a 2-fold increase in EGFR phosphorylation. Daily 30-min treatments of primary human bronchial epithelial cells at the air-liquid interface with 0.6 mM xanthine and 0.5 units xanthine oxidase for 3 days resulted in goblet cell metaplasia as evidenced by an increase in the numbers of MUC5AC-positive cells from 3.3 ± 1.2% to 21.6 ± 3.4%, a decrease in ciliated cell numbers, and increased MUC5AC protein expression (32.5 + 9.3% above PBS control). This effect could be inhibited by EGFR blockade with neutralizing antibodies (Casalino-Matsuda et al., 2006).
-
ALI cultures from bronchial epithelial cells of asthmatic children supplemented with 10ng/ml EGF showed a higher percentage of goblet cells (mean 23.4%) compared with cultures without EGF (mean 13.9%). Treatment of the EGF-supplemented cultures simultaneously with 0.2μg/ml or 2μg/ml AG147 resulted in decrease in the percentage of goblet cells (mean 13.1% and 7.7%, respectively) compared with cultures supplemented with EGF alone (Parker et al., 2015).
-
Treatment of mouse gut in organ culture, which do not have goblet cells at day 6, with 10 ng/mL EGF increased the colonic goblet cell index (number of goblet cells/total colonic epithelial cells) by 1.8-fold compared with untreated cultures (Duh et al., 2000).
-
The OVA-induced goblet cell hyperplasia (~33 mm2/mm) was significantly attenuated by 50 mg/kg gefitinib treatment for 12 h each day during days 14–20 (~12 mm2/mm, as measured by goblet cell area / perimeter of the bronchial basement membrane (Song et al., 2016).
-
Cigarette smoke exposure at 8 cigarettes (nonfiltered cigarettes; 1.2 mg nicotine, 12 mg condensate) per day for 5 days markedly increased AB/PAS staining in airway epithelia of male Sprague-Dawley rats and goblet cell numbers from 40 ± 19 to 167 ± 19 cells/mm of epithelium, while decreasing the number of ciliated cells (not quantified). Treatment with the EGFR inhibitor BIBX1522 during exposure dose-dependently decreased goblet cell numbers, with a maximal decrease seen for 3 mg/kg inhibitor (51 ± 19 cells/mm epithelium) (Takeyama et al., 2001b).
-
Intranasal instillation of 0.1 mg LPS (E.coli 0111:B4) once a day for 3 consecutive days induced increased number of goblet cells in the nasal epithelium (as judged by histopathology), with an approx. 50% increase in AB/PAS-stained epithelium compared to untreated controls. Intranasal instillation of EGFR inhibitor AG1478 1 hr after LPS instillation dose-dependently decreased the % AB/PAS-stained epithelium, with a maximal decrease seen at 10 mg/kg (Takezawa et al., 2016).
-
Sensitization of rats with 10 mg ovalbumin (OVA) intraperitoneally (i.p.) on days 0 and 10 followed by intratracheal OVA instillations (0.1%, 100 ml) on days 20, 22, and 24 significantly increased the numbers of goblet cells in the airway epithelium on day 26. OVA sensitized rats were also treated with i.p. administration (10 mg/kg 1 h before the intratracheal instillation of ovalbumin), intratracheal instillation (1025M, 100 ml on days 20, 22 and 24), and i.p. injection (10 mg/kg of every 24 h until the day before the rats were euthanized) of BIBX1522. This treatment with the EGFR inhibitor reduced the Alcian blue/PAS stained area from ~18% to ~4 % (Takeyama et al., 1999).
-
Treatment of human primary bronchial epithelial cells with 1 ng/mL amphiregulin or HB-EGF for 24 h significantly induced goblet cell differentiation in NHBE cells cultured in ALI demonstrated by CLCA1 (marker of goblet cells) expression (Hirota et al., 2012).
-
Stimulation of human bronchial epithelial cells with human bronchial epithelial growth factor (20 ng/mL) for 24 h, resulted in a remarkable increase in the number of cells expressing MUC5AC. Treatment of the house dust mite-induced asthma mouse model with Erlotinib (during day 14–day 23)-resulted in decreased MUC5AC density in the lung (Jia et al., 2021).
-
105 PFUs of Sendai virus was intranasally administered to mice to reach maximal viral tissue levels at 3–5 days after inoculation and viral clearance by day 12. The blocking of EGFR by oral administration of 20 mg/kg EKB-569 daily during postinfection days 10–21 decreased the number of Muc5AC positive cells to ~2 compared with ~7 (cells/mm basement membrane) in lungs of virus only infected mice (Tyner et al., 2006).
-
Instillation of agarose plugs (0.7-0.8 mm diameter, 4% agarose II) in Fischer rats caused a time-dependent increase in goblet cell area (by AB/PAS staining), which was detectable as early as 24 h and was greatest 72 h post-instillation. The AB/PAS-stained area increased from 0.1 ± 0.1% in control animals to 4.7 ± 1.4, 13.3 ± 0.7, and to 19.1 ± 0.7% at 24, 48, and 72 h post-instillation, respectively. Goblet cell numbers increased from 0 to 13.1 ± 5.6, 25.7 ± 15.0, and 51.5 ± 9.0 cells/mm basal lamina at 24, 48, and 72 h post-instillation, respectively. Concurrently, the numbers of basal, ciliated, and secretory cells decreased. Treatment of the animals prior and after instillation with 80 mg/kg/day BIBX1522 resulted in a marked decrease in the AB/PAS-stained area (<5% at 72 h). Of note, the AB/PAS staining in the airway epithelia coincided with EGFR staining (Lee et al., 2000).

Time scale:
The following studies show that EGFR activation (upstream KE) occurs earlier than the increase of goblet cell (downstream KE), complying with temporal concordance terms of upstream KE occurring before downstream KE.
-
EGFR phosphorylation was detected in histamine stimulated NHBE cells in 2 hours and goblet cell differentiation marker CLCA1 mRNA was increased 5 days after histamine treatment (Hirota et al., 2012).
-
Treatment of rat conjunctival goblet cells with 0.1 µM EGF significantly increased phosphorylation of the EGFR by 28.6 ± 7.6- and 29.2 ± 3.2-fold at 1 and 5 minutes, respectively. At the same concentration, 24-hour EGF treatment increased proliferation 4.9 ± 1.8-fold. Similar observations were made with human conjunctival goblet cells: Treatment with 0.1 µM EGF significantly increased proliferation 1.5 ± 0.3-fold above basal (Li et al., 2013). In another study in rat conjunctival goblet cells, treatment with 0.1 µM EGF, TGF-α, or HB-EGF for 5 min significantly stimulated the phosphorylation of EGFR by 21.1 ± 2.5, 22.2 ± 6.7, and 19.9 ± 6.0 fold above basal level, and 24-h treatment stimulated cell proliferation 1.3 ± 0.1 fold, 1.2 ± 0.02 fold, and 1.1 ± 0.04 fold compared to untreated cells (WST-1 assay). These latter results were also confirmed by Ki-67 immunofluorescent staining, showing increases in positive cells by 61.4%, 38.1%, 27.8% following EGF, TGF-α, and HB-EGF treatment compared to untreated cells (Gu et al., 2008).
-
EGFR phosphorylation was observed in cultured rat conjunctival goblet cells after incubation with EGF for 1 or 5 minutes, and increase in number of goblet cells was measured at 24 hours after incubation with EGF for 20 minutes (Shatos et al., 2008).

Taxonomic applicability:
Evidences for this KER are derived from studies in human cell cultures as well as mouse and rat in vitro and in vivo systems. No sex-specific observations were noted.

References:
Atherton HC, Jones G, Danahay H (2003) IL-13-induced changes in the goblet cell density of human bronchial epithelial cell cultures: MAP kinase and phosphatidylinositol 3-kinase regulation. American Journal of Physiology-Lung Cellular and Molecular Physiology 285: L730-L739
Burgel P, Nadel J (2004) Roles of epidermal growth factor receptor activation in epithelial cell repair and mucin production in airway epithelium. Thorax 59: 992-996
Casalino-Matsuda SM, Monzón ME, Forteza RM (2006) Epidermal growth factor receptor activation by epidermal growth factor mediates oxidant-induced goblet cell metaplasia in human airway epithelium. American journal of respiratory cell and molecular biology 34: 581-591
Curran DR, Cohn L (2010) Advances in mucous cell metaplasia: a plug for mucus as a therapeutic focus in chronic airway disease. American journal of respiratory cell and molecular biology 42: 268-275
Duh G, Mouri N, Warburton D, Thomas DW (2000) EGF regulates early embryonic mouse gut development in chemically defined organ culture. Pediatric research 48: 794-802
Gu F, Ma W, Meng G, Wu C, Wang Y (2016) Preparation and in vivo evaluation of a gel-based nasal delivery system for risperidone. Acta Pharmaceutica 66: 555-562
Gu J, Chen L, Shatos MA, Rios JD, Gulati A, Hodges RR, Dartt DA (2008) Presence of EGF growth factor ligands and their effects on cultured rat conjunctival goblet cell proliferation. Experimental Eye Research 86: 322-334
Hirota N, Risse PA, Novali M, McGovern T, Al-Alwan L, McCuaig S, Proud D, Hayden P, Hamid Q, Martin JG (2012) Histamine may induce airway remodeling through release of epidermal growth factor receptor ligands from bronchial epithelial cells. FASEB Journal 26: 1704-1716
Jarboe MD, Juno RJ, Stehr W, Bernal NP, Profitt S, Erwin CR, Warner BW (2005) Epidermal growth factor receptor signaling regulates goblet cell production after small bowel resection. Journal of pediatric surgery 40: 92-97
Jia Z, Bao K, Wei P, Yu X, Zhang Y, Wang X, Wang X, Yao L, Li L, Wu P (2021) EGFR activation-induced decreases in claudin1 promote MUC5AC expression and exacerbate asthma in mice. Mucosal Immunology 14: 125-134
Le Cras TD, Acciani TH, Mushaben EM, Kramer EL, Pastura PA, Hardie WD, Korfhagen TR, Sivaprasad U, Ericksen M, Gibson AM (2011) Epithelial EGF receptor signaling mediates airway hyperreactivity and remodeling in a mouse model of chronic asthma. American Journal of Physiology-Lung Cellular and Molecular Physiology 300: L414-L421
Lee H-M, Takeyama K, Dabbagh K, Lausier JA, Ueki IF, Nadel JA (2000) Agarose plug instillation causes goblet cell metaplasia by activating EGF receptors in rat airways. American Journal of Physiology - Lung Cellular and Molecular Physiology 278: L185-L192
Li D, Shatos MA, Hodges RR, Dartt DA (2013) Role of PKCα activation of Src, PI-3K/AKT, and ERK in EGF-stimulated proliferation of rat and human conjunctival goblet cells. Investigative ophthalmology & visual science 54: 5661-5674
Parker JC, Douglas I, Bell J, Comer D, Bailie K, Skibinski G, Heaney LG, Shields MD (2015) Epidermal Growth Factor Removal or Tyrphostin AG1478 Treatment Reduces Goblet Cells & Mucus Secretion of Epithelial Cells from Asthmatic Children Using the Air-Liquid Interface Model. PLoS One 10: e0129546
Shatos MA, Gu J, Hodges RR, Lashkari K, Dartt DA (2008) ERK/p44p42 mitogen-activated protein kinase mediates EGF-stimulated proliferation of conjunctival goblet cells in culture. Investigative Ophthalmology & Visual Science 49: 3351-3359
Song L, Tang H, Liu D, Song J, Wu Y, Qu S, Li Y (2016) The chronic and short-term effects of gefinitib on airway remodeling and inflammation in a mouse model of asthma. Cellular Physiology and Biochemistry 38: 194-206
Takeyama K, Dabbagh K, Lee H-M, Agustí C, Lausier JA, Ueki IF, Grattan KM, Nadel JA (1999) Epidermal growth factor system regulates mucin production in airways. Proceedings of the National Academy of Sciences 96: 3081-3086
Takeyama K, Fahy J, Nadel J (2001a) Relationship of epidermal growth factor receptors to goblet cell production in human bronchi. American Journal of Respiratory and Critical Care Medicine 163: 511-516
Takeyama K, Jung B, Shim JJ, Burgel P-R, Dao-Pick T, Ueki IF, Protin U, Kroschel P, Nadel JA (2001b) Activation of epidermal growth factor receptors is responsible for mucin synthesis induced by cigarette smoke. American Journal of Physiology - Lung Cellular and Molecular Physiology 280: L165-L172
Takezawa K, Ogawa T, Shimizu S, Shimizu T (2016) Epidermal growth factor receptor inhibitor AG1478 inhibits mucus hypersecretion in airway epithelium. American Journal of Rhinology & Allergy 30: e1-e6
Tyner JW, Kim EY, Ide K, Pelletier MR, Roswit WT, Morton JD, Battaile JT, Patel AC, Patterson GA, Castro M et al (2006) Blocking airway mucous cell metaplasia by inhibiting EGFR antiapoptosis and IL-13 transdifferentiation signals. Journal of Clinical Investigation 116: 309-321
Yoshida T, Tuder RM (2007) Pathobiology of cigarette smoke-induced chronic obstructive pulmonary disease. Physiological Reviews 87: 1047-1082